Pathway figure: Disease-modifying therapies can modulate the intestinal barrier
Paper: The intestinal barrier in multiple sclerosis: implications for pathophysiology and therapeutics. Carlos R Camara-Lemarroy, et al. Brain. 2018 Jul;141(7):1900-1916. PMC6022557, F3
Text mining of the figure suggests these Homo sapiens genes: SDC1, TJP1, NELFCD

Caption: Disease-modifying therapies can modulate the intestinal barrier. Different disease-modifying therapies in clinical use may beneficially modulate intestinal barrier function through a variety of mechanisms. (1) Oral disease-modifying therapies have antimicrobial properties, while minocycline is a tetracycline antibiotic. Dimethyl fumarate acts as a Michael acceptor and can deplete bacterial nucleophilic thiols. (2) Glatiramer acetate has been shown to increase syndecan, the most abundant heparan sulphate proteoglycan in the gastrointestinal tract. (3) Fingolimod, dimethyl fumarate and minocycline increase tight junction expression. Dimethyl fumarate increases zona occludens-1 (ZO-1) in a heme-oxygenase-1 (HO-1) dependent pathway, while S1P signalling increases E-cadherin (E-CN). (4) Most disease-modifying therapies modulate lymphocyte (LYM) populations and functions in non-neurological tissues, such as in the lamina propria. Whether any of these effects have a mechanistic relevance for their therapeutic action is unknown.
